E3 ubiquitin-protein ligase HERC4
KEGG ortholog K10615
Symbol: HERC4
EC: 2.3.2.26

Pathways:
* Ubiquitin mediated proteolysis (map04120)

Functional classification:
* KEGG Orthology (KO) > Brite Hierarchies > Protein families: genetic information processing > Ubiquitin system
* Enzymes > 2. Transferases > 2.3  Acyltransferases > 2.3.2  Aminoacyltransferases > 2.3.2.26  HECT-type E3 ubiquitin transferase
* Ubiquitin system > Ubiquitin ligases (E3) > HECT type E3

Genes in model organisms:
* Homo sapiens (human): HERC4
* Mus musculus (house mouse): Herc4
* Drosophila melanogaster (fruit fly): Herc4
* Caenorhabditis elegans (nematode): herc-1
* Rattus norvegicus (rat): Herc4
* Danio rerio (zebrafish): herc56.4, herc4, herc56.1

References:
* Rodriguez CI and Stewart CL. Disruption of the ubiquitin ligase HERC4 causes defects in spermatozoon maturation and impaired fertility. Dev Biol 312:501-8 (2007) doi:10.1016/j.ydbio.2007.09.053
